MNXR165102: reaction in the MetaNetX namespace

Reaction: (Z)-3-methylbutanal oxime (MNXM1368640) = 3-Methylbutyraldehyde oxime (MNXM8119)
Mass and charge balanced.
Compounds:
- (Z)-3-methylbutanal oxime (MNXM1368640; metacycM:CPD-22474), C5H11NO, charge 0, SMILES CC(C)C/C=N\O
- 3-Methylbutyraldehyde oxime (MNXM8119; chebi:80990), C5H11NO, charge 0, SMILES CC(C)C/C=N/O

The same reaction in each source database:
- MetaCyc RXN-20854: (E)-3-methylbutanal oxime => (Z)-3-methylbutanal oxime
